Acrolein
Sus scrofa, Comparative Toxicogenomics Database, MeSH D000171

Acrolein affects the folding of protein:
- GOT1 (PMID 12365456)

Acrolein affects the metabolism of protein:
- GOT1 (PMID 12365456)

Acrolein results in decreased activity of protein:
- GOT1 (PMID 12365456)
